Module M15: arginine biosynthetic process
Mycobacterium tuberculosis H37Rv, Abasy Atlas

Enriched processes: arginine biosynthetic process (GO:0006526, q = 1.1e-03)
Method: natural decomposition of the regulatory network into locally independent modules

Genes:
- argC: N-acetyl-gamma-glutamyl-phoshate reductase
- argR: arginine repressor
